OptFlux repository model AraGEM: Diterpenoid biosynthesis
Organism: Arabidopsis thaliana
20 reactions and 11 genes.

- Geranylgeranyl diphosphate → ent-Copalyl diphosphate in the cytosol. copalyl diphosphate synthase / CPS / ent-kaurene synthetase A (GA1) (EC 5.5.1.13), encoded by GA1.
- ent-Copalyl diphosphate → ent-Kaurene + Pyrophosphate_c in the cytosol. ent-kaurene synthase / ent-kaurene synthetase B (KS) (GA2) (EC 4.2.3.19), encoded by GA2.
- ent-Kaurene + Oxygen_c + NADPH + H+_c → Kaur-16-en-18-ol + H2O_c + NADP+ in the cytosol. cytochrome P450 ent-kaurene oxidase (GA3) (EC 1.14.13.78), encoded by GA3.
- Kaur-16-en-18-ol + Oxygen_c + H+_c + NADPH → Kaur-16-en-18-al + 2 H2O_c + NADP+ in the cytosol. cytochrome P450 ent-kaurene oxidase (GA3) (EC 1.14.13.78), encoded by GA3.
- Kaur-16-en-18-al + Oxygen_c + NADPH → Kaur-16-en-18-oic acid + H2O_c + NADP+ in the cytosol. cytochrome P450 ent-kaurene oxidase (GA3) (EC 1.14.13.78), encoded by GA3.
- Kaur-16-en-18-oic acid + Oxygen_c + H+_c + NADPH → ent-7alpha-Hydroxykaur-16-en-19-oic acid + H2O_c + NADP+ in the cytosol. ent-kaurenoic acid hydroxylase, putative / cytochrome P450, putative (EC 1.14.13.79), encoded by KAO2.
- ent-7alpha-Hydroxykaur-16-en-19-oic acid + Oxygen_c + H+_c + NADPH → Gibberellin A12 aldehyde + 2 H2O_c + NADP+ in the cytosol. ent-kaurenoic acid hydroxylase, putative / cytochrome P450, putative (EC 1.14.13.79), encoded by KAO2.
- Gibberellin A12 aldehyde + Oxygen_c + NADPH → Gibberellin A12 + H2O_c + NADP+ in the cytosol. ent-kaurenoic acid hydroxylase, putative / cytochrome P450, putative (EC 1.14.13.79), encoded by KAO2.
- Gibberellin A12 + 2-Oxoglutarate_c + Oxygen_c → Gibberellin A15 open lactone + Succinate_c + CO2_c in the cytosol. gibberellin 20-oxidase (EC 1.14.11.12), encoded by GA20OX1 or GA20OX3 or GA20OX2.
- Gibberellin A15 open lactone + 2-Oxoglutarate_c + Oxygen_c → Gibberellin A24 + Succinate_c + CO2_c + H2O_c in the cytosol. gibberellin 20-oxidase (EC 1.14.11.12), encoded by GA20OX1 or GA20OX3 or GA20OX2.
- Gibberellin A24 → Gibberellin A9 + CO2_c in the cytosol. gibberellin 20-oxidase (EC 1.14.11.12), encoded by GA20OX1 or GA20OX3 or GA20OX2.
- Gibberellin A9 + 2-Oxoglutarate_c + Oxygen_c → Gibberellin A4 + Succinate_c + CO2_c in the cytosol. gibberellin 3-beta-dioxygenase / gibberellin 3 beta-hydroxylase (GA4) (EC 1.14.11.15), encoded by GA3OX1 or GA3OX2.
- Gibberellin A4 + 2-Oxoglutarate_c + Oxygen_c → Gibberellin A34 + Succinate_c + CO2_c in the cytosol. gibberellin 2-oxidase / GA2-oxidase (GA2OX2) (EC 1.14.11.13), encoded by ATGA2OX1 or ATGA2OX3.
- Gibberellin A9 + 2-Oxoglutarate_c + Oxygen_c → Gibberellin A51 + Succinate_c + CO2_c in the cytosol. gibberellin 2-oxidase / GA2-oxidase (GA2OX2) (EC 1.14.11.13), encoded by ATGA2OX1 or ATGA2OX3.
- ent-7alpha-Hydroxykaur-16-en-19-oic acid + Oxygen_c + H+_c + NADPH → 6beta,7beta-Dihydroxykaurenoic acid + H2O_c + NADP+ in the cytosol. ent-kaurenoic acid hydroxylase, putative / cytochrome P450, putative (EC 1.14.13.79), encoded by KAO2.
- Gibberellin A1 + 2-Oxoglutarate_c + Oxygen_c → 2beta-Hydroxygibberellin 1 + Succinate_c + CO2_c in the cytosol. gibberellin 2-oxidase / GA2-oxidase (GA2OX2) (EC 1.14.11.13), encoded by ATGA2OX1 or ATGA2OX3.
- Gibberellin A53 + 2-Oxoglutarate_c + Oxygen_c → Gibberellin A44 diacid + Succinate_c + CO2_c in the cytosol. gibberellin 20-oxidase (EC 1.14.11.12), encoded by GA20OX1 or GA20OX3 or GA20OX2.
- Gibberellin A44 diacid + 2-Oxoglutarate_c + Oxygen_c → Gibberellin A19 + Succinate_c + CO2_c + H2O_c in the cytosol. gibberellin 20-oxidase (EC 1.14.11.12), encoded by GA20OX1 or GA20OX3 or GA20OX2.
- Gibberellin A19 → Gibberellin A20 + CO2_c in the cytosol. gibberellin 20-oxidase (EC 1.14.11.12), encoded by GA20OX1 or GA20OX3 or GA20OX2.
- Gibberellin A20 + 2-Oxoglutarate_c + Oxygen_c → Gibberellin A29 + Succinate_c + CO2_c in the cytosol. gibberellin 2-oxidase / GA2-oxidase (GA2OX2) (EC 1.14.11.13), encoded by ATGA2OX1 or ATGA2OX3.

Genes: GA1, ATGA2OX1, ATGA2OX3, GA20OX1, GA20OX3, GA20OX2, GA2, GA3, KAO2, GA3OX1, GA3OX2